Data on one enzyme class from the literature (BRENDA)
Reaction: an acyl-[acyl-carrier protein] + NADP+ = a trans-2,3-dehydroacyl-[acyl-carrier protein] + NADPH + H+

Natural substrates and products:
- crotonyl-[acyl-carrier-protein] + NADPH + H+ -> butyryl-[acyl-carrier-protein] + NADP+; uncultured bacterium pBF1 [Khan 2018]

Substrates and products:
- the enzyme shows no 7-alpha hydroxysteroid dehydrogenase activity when tested with cholic acid substrate and NADH and NADPH cofactors. The purified protein does not utilize NADH as a cofactor when tested with crotonyl-[CoA] as substrate; uncultured bacterium pBF1 [Khan 2018]
- crotonyl-[acyl-carrier-protein] + NADPH + H+ -> butyryl-[acyl-carrier-protein] + NADP+; Staphylococcus aureus, Staphylococcus aureus RN4220, Staphylococcus aureus Newman [Yao 2013, Demissie 2016]
- crotonyl-CoA + NADPH + H+ -> butanoyl-CoA + NADP+; Lyngbya majuscula, Candida tropicalis [Khare 2015, Ling 2019]
- crotonyl-CoA + NADPH + H+ -> butyryl-CoA + NADP+; uncultured bacterium pBF1 [Khan 2018]
- crotonyl-N-acetylcysteamine + NADPH + H+ -> butyryl-N-acetylcysteamine + NADP+; Staphylococcus aureus [Heath 2000a]
- gama-chloro-beta-methylcrotonyl-[acyl-carrier-protein] + NADPH + H+ -> gama-chloro-beta-methylbutanoyl-[acyl-carrier-protein] + NADP+; Lyngbya majuscula [Khare 2015]
- trans-2-octenoyl-N-acetylcysteamine + NADPH + H+ -> octanoyl-N-acetylcysteamine + NADP+; Staphylococcus aureus, Bacillus subtilis, Bacillus subtilis 168 [Heath 2000a, Heath 2000b]

Cofactors:
- no cofactor: NADH; Bacillus subtilis [Heath 2000b]
- FAD; uncultured bacterium pBF1 [Khan 2018]
- FMN; uncultured bacterium pBF1 [Khan 2018]
- NADPH; Staphylococcus aureus, uncultured bacterium pBF1 [Demissie 2020, Khan 2018]
- NADPH (enzyme does not exhibit cooperative binding of NADPH); Bacillus subtilis [Heath 2000b]
- NADPH (exhibits specific and positive cooperative binding of NADPH. The cofactor concentration that yields 50% of the maximal rate is 65 microM); Staphylococcus aureus [Heath 2000a]

Inhibitors (-):
- the enzyme is resistant to triclosan; uncultured bacterium pBF1 [Khan 2018]
- AFN-1252 (antibiotic AFN-1252, i.e. (2E)-N-methyl-N-[(3-methyl-1-benzofuran-2-yl)methyl]-3-(7-oxo-5,6,7,8-tetrahydro-1,8-naphthyridin-3-yl)prop-2-enamide, only binds to the NADPH form of FabI); Staphylococcus aureus [Yao 2013]
- Hexachlorophene; Staphylococcus aureus [Heath 2000a]
- triclosan; Staphylococcus aureus [Demissie 2020]
- triclosan (1.12 microM, 9% residual activity); Staphylococcus aureus [Demissie 2016]
- triclosan (enzyme is reversibly inhibited by triclosan, but does not form a stable ternary complex); Bacillus subtilis [Heath 2000b]
- triclosan (the introduction of a plasmid expressing the enzyme gene leads to triclosan resistance); Staphylococcus aureus [Heath 2000a]

Ki:
- 0.004 mM for AFN-1252 (wild-type, pH 7.8, 30°C); Staphylococcus aureus [Yao 2013]
- 0.069 mM for AFN-1252 (mutant M99T, pH 7.8, 30°C); Staphylococcus aureus [Yao 2013]

IC50:
- 0.003 mM for triclosan (pH 7.5, 25°C); Staphylococcus aureus [Heath 2000a]

KM:
- 0.009627 mM for crotonyl-CoA (at pH 7.0 and 25°C); uncultured bacterium pBF1 [Khan 2018]
- 0.016 mM for NADPH (pH 7.5, 25°C); Bacillus subtilis [Heath 2000b]
- 0.02764 mM for NADPH (at pH 7.0 and 25°C); uncultured bacterium pBF1 [Khan 2018]
- 8 mM for crotonyl-N-acetylcysteamine (pH 7.5, 25°C); Staphylococcus aureus [Heath 2000a]

kcat:
- 0.009627 s-1 for crotonyl-CoA (at pH 7.0 and 25°C); uncultured bacterium pBF1 [Khan 2018]
- 0.02764 s-1 for NADPH (at pH 7.0 and 25°C); uncultured bacterium pBF1 [Khan 2018]

Specific activity:
- 0.66 µmol/min/mg (pH not specified in the publication, 25°C); Staphylococcus aureus [Demissie 2016]

Function:
- metabolism (the whole reaction involves the formation of the covalent ene adduct and the proton transfer from Tyr79 to the substrate. In the first step the hydride of NADPH easily transfers to crotonyl-CoA to generate the substrate carbanion if the hydroxyl of Tyr79 forms a hydrogen bond chain with Ser70 and crystal water molecules. Then, the carbanion and NADP+ form a stable covalent ene adduct. The formation of the ene adduct follows the Michael addition mechanism rather than the electrocyclic ene reactions. The final electrophilic attack of the Tyr79 proton on C8 of the substrate affords the product of acyl thioester. The key crystal water molecules do not directly participate in the catalytic reactions, but they play a role in maintaining the relative stability of the substrate to NADPH); Candida tropicalis [Ling 2019]
- physiological function (expression complements the Escherichia coli fabI temperature-sensitive mutant); Staphylococcus aureus [Heath 2000a]
- physiological function (expression of isoform FabL complements the temperature-sensitive fabI defect in Escherichia coli and confers complete triclosan resistance. Knockouts of the FabL gene in Bacillus subtilis are viable, but double knockouts of isoforms FabI and FabL are not obtained. The ygaA knockout is 250fold more sensitive to triclosan than wild-type); Bacillus subtilis [Heath 2000b]

Localisation:
- mitochondrion; Candida tropicalis [Ling 2019]

Variants:
- replacement of amino acids 55-66 by CurF enoyl reductase cyclopropanase loop leads to gain-of-function activity as a cyclopropanase. With substrate 3-chloromethyl-crotonyl-[acyl-carrier-protein], the formation of both the reduced product and also the cyclopropanated productis detected at levels of about one-quarter of the total product; Lyngbya majuscula [Khare 2015]
- A230T (triclosan-resistant mutant); Staphylococcus aureus [Demissie 2020]
- A95V (about 15% of wild-type activtiy, no inhibition by triclosan and no shift in melting temperature in presence of both triclosan and NADP+); Staphylococcus aureus [Demissie 2016]
- A95V (active-site mutant); Staphylococcus aureus [Demissie 2020]
- D273A (about 55% of wild-type activity); Lyngbya majuscula [Khare 2015]
- D273N (about 70% of wild-type activity); Lyngbya majuscula [Khare 2015]
- D66Y (active-site mutant); Staphylococcus aureus [Demissie 2020]
- F204S (active-site mutant); Staphylococcus aureus [Demissie 2020]
- F204S (no shift in melting temperature in presence of both triclosan and NADP+); Staphylococcus aureus [Demissie 2016]
- F252I (triclosan-resistant mutant); Staphylococcus aureus [Demissie 2020]
- G113V (triclosan-resistant mutant); Staphylococcus aureus [Demissie 2020]
- G227C (triclosan-resistant mutant); Staphylococcus aureus [Demissie 2020]
- G23S (mutation increases the resistance of Staphylococcus aureus to triclosan by an order of magnitude); Staphylococcus aureus [Heath 2000a]
- H253P (triclosan-resistant mutant); Staphylococcus aureus [Demissie 2020]
- I193S (no shift in melting temperature in presence of both triclosan and NADP+); Staphylococcus aureus [Demissie 2016]
- K164R (active-site mutant); Staphylococcus aureus [Demissie 2020]
- K251A (activity similar to wild-type); Lyngbya majuscula [Khare 2015]
- K251R (activity similar to wild-type); Lyngbya majuscula [Khare 2015]
- M99T (mutant is resistant to antibiotic AFN-1252 but susceptible to triclosan. Strains expressing M99T exhibit normal growth, and the biochemical properties of the purified protein are indistinguishable from those of FabI); Staphylococcus aureus [Yao 2013]
- M99T (mutant shows a similar shift in melting temperature in presence of both triclosan and NADP+ as wild-type); Staphylococcus aureus [Demissie 2016]
- N220I (triclosan-resistant mutant); Staphylococcus aureus [Demissie 2020]
- S166N (triclosan-resistant mutant); Staphylococcus aureus [Demissie 2020]
- V241I (triclosan-resistant mutant); Staphylococcus aureus [Demissie 2020]
- Y123H (triclosan-resistant mutant); Staphylococcus aureus [Demissie 2020]
- Y147H (mutant is resistant to antibiotic AFN-1252 and to triclosan, about 5% of wild-type catalytic activity. A strain expressing Y147H has a pronounced growth defect that is rescued by exogenous fatty acid supplementation); Staphylococcus aureus [Yao 2013]

Subunits:
- x * 27100, calculated; Bacillus subtilis [Kim 2011]
- x * 30397, calculated, x * 30397, mass spectrometry; Staphylococcus aureus [Demissie 2016]
- x * 33560, calculated from amino acid sequence; uncultured bacterium pBF1 [Khan 2018]
- homodimer (2 * 34000, SDS-PAGE); Staphylococcus aureus [Demissie 2020]

Molecular weight:
- 27100 Da (x * 27100, calculated); Bacillus subtilis [Kim 2011]

pH optimum:
- 7 (in 100 mM sodium phosphate buffer); uncultured bacterium pBF1 [Khan 2018]

Thermal stability:
- 39.4 °C (mutant A95V, melting temperature); Staphylococcus aureus [Demissie 2016]
- 40.2 °C (mutant M99T, melting temperature); Staphylococcus aureus [Demissie 2016]
- 40.5 °C (wild-type, melting temperature); Staphylococcus aureus [Demissie 2016]
- 58.8 °C (wild-type, melting temperature in presence of both triclosan and NADP+. Neither triclosan nor NADP+ alone increases the Tm value); Staphylococcus aureus [Demissie 2016]
- 60.2 °C (mutant M99T, melting temperature in presence of both triclosan and NADP+); Staphylococcus aureus [Demissie 2016]

Stability:
- no enzymatic activity is observed in 100 mM sodium citrate buffer regardless of the pH; uncultured bacterium pBF1 [Khan 2018]

Crystal structure:
- both free form and complexed with NADP+ and inhibitor triclosan, to 2.2 and 1.8 A resolution, respectively. The substrate-binding region in the apo-FabL structure is found in the open form. In addition, the beta4-alpha5 and beta5-alpha7 regions, which include the catalytic residues as well as the cofactor binding residues, get collapsed into the pocket. These differences result in a tetrameric arrangement totally different from NADH-dependent isoform FabI; Bacillus subtilis [Kim 2011]
- to 2.5 A resolution. Hexagonal space group P622, with unit-cell parameters a = b = 139.56, c = 62.75 A , alpha = beta = 90, gamma = 120°; Bacillus subtilis [Kim 2007]

Cloning:
- expressed in Escherichia coli CodonPlus(DE3)-RIL cells; Staphylococcus aureus [Demissie 2020]
- expressed in Escherichia coli mutant JPP1111; uncultured bacterium pBF1 [Khan 2018]
- expression in Escherichia coli; Staphylococcus aureus, Bacillus subtilis [Heath 2000a, Kim 2007]

Application:
- analysis (development of a simple thermal shift assay, which does not use ACP-linked substrates, to determine the binding ability of triclosan to the enzyme's active site); Staphylococcus aureus [Demissie 2016]

Enzyme: EC 1.3.1.104: enoyl-[acyl-carrier-protein] reductase (NADPH).
Class: Oxidoreductases > Acting on the CH-CH group of donors > With NAD+ or NADP+ as acceptor
Synonyms: enoyl-ACP reductase, enoyl-[acyl carrier protein] (reduced nicotinamide adenine dinucleotide phosphate) reductase, FabI, FabL, JamJ, NADPH 2-enoyl Co A reductase, NWMN_0881, YgaA
KEGG pathways: Fatty acid biosynthesis; Fatty acid elongation
MetaCyc pathways: anteiso-branched-chain fatty acid biosynthesis; even iso-branched-chain fatty acid biosynthesis; fatty acid elongation -- saturated; octanoyl-[acyl-carrier protein] biosynthesis (mitochondria, yeast); odd iso-branched-chain fatty acid biosynthesis; palmitate biosynthesis III; sphingosine and sphingosine-1-phosphate metabolism; stearate biosynthesis IV; tetradecanoate biosynthesis (mitochondria)
BRENDA pathways: lipid metabolism
Protein:
- Candida tropicalis, Staphylococcus aureus, uncultured bacterium pBF1 [Ling 2019, Demissie 2020, Khan 2018]
- A0A0H3K7V7; Staphylococcus aureus, Staphylococcus aureus Newman [Demissie 2016]
- fabI (Q9RMI3); Staphylococcus aureus, Staphylococcus aureus RN4220 [Heath 2000a, Yao 2013]
- fabL (P71079); Bacillus subtilis, Bacillus subtilis 168 [Heath 2000b, Kim 2007, Kim 2011]
- Q6E7K0; Lyngbya majuscula [Khare 2015]
Names used:
- enoyl-ACP reductase; Staphylococcus aureus, uncultured bacterium pBF1 [Demissie 2020, Khan 2018]
- enoyl-acyl carrier protein reductase; uncultured bacterium pBF1 [Khan 2018]
- ENR; uncultured bacterium pBF1 [Khan 2018]
- ETR1; Candida tropicalis [Ling 2019]
- FabI; Staphylococcus aureus [Heath 2000a, Yao 2013, Demissie 2016, Demissie 2020]
- FabL; Bacillus subtilis [Heath 2000b, Kim 2007, Kim 2011]
- Fabl2; uncultured bacterium pBF1 [Khan 2018]
- JamJ; Lyngbya majuscula [Khare 2015]
- NWMN_0881; Staphylococcus aureus [Demissie 2016]
- YgaA; Bacillus subtilis [Heath 2000b]

References:
[Heath 2000a] Heath, R.J.; Li, J.; Roland, G.E.; Rock, C.O. Inhibition of the Staphylococcus aureus NADPH-dependent enoyl-acyl carrier protein reductase by triclosan and hexachlorophene (2000), J. Biol. Chem., 275, 4654-4659.
[Heath 2000b] Heath, R.J.; Su, N.; Murphy, C.K.; Rock, C.O. The enoyl-[acyl-carrier-protein] reductases FabI and FabL from Bacillus subtilis (2000), J. Biol. Chem., 275, 40128-40133.
[Kim 2007] Kim, K.H.; Park, J.K.; Ha, B.H.; Moon, J.H.; Kim, E.E. Crystallization and preliminary X-ray crystallographic analysis of enoyl-ACP reductase III (FabL) from Bacillus subtilis (2007), Acta Crystallogr. Sect. F, 63, 246-248.
[Kim 2011] Kim, K.H.; Ha, B.H.; Kim, S.J.; Hong, S.K.; Hwang, K.Y.; Kim, E.E. Crystal structures of enoyl-ACP reductases I (FabI) and III (FabL) from B. subtilis (2011), J. Mol. Biol., 406, 403-415.
[Yao 2013] Yao, J.; Maxwell, J.B.; Rock, C.O. Resistance to AFN-1252 arises from missense mutations in Staphylococcus aureus enoyl-acyl carrier protein reductase (FabI) (2013), J. Biol. Chem., 288, 36261-36271 .
[Demissie 2016] Demissie, R.D.; Kabre, P.; Tuntland, M.L.; Fung, L.W. An efficient and economical assay to screen for triclosan binding to FabI (2016), J. Biomol. Screen., 21, 391-398 .
[Khare 2015] Khare, D.; Hale, W.; Tripathi, A.; Gu, L.; Sherman, D.; Gerwick, W.; Hakansson, K.; Smith, J. Structural basis for cyclopropanation by a unique enoyl-acyl carrier protein reductase (2015), Structure, 23, 2213-2223 .
[Ling 2019] Ling, B.; Li, H.; Yan, L.; Liu, R.; Liu, Y. Conversion mechanism of enoyl thioesters into acyl thioesters catalyzed by 2-enoyl-thioester reductases from Candida tropicalis (2019), Phys. Chem. Chem. Phys., 21, 10105-10113 .
[Demissie 2020] Demissie, R.; Kabre, P.; Fung, L. Nonactive-site mutations in S. aureus FabI that induce triclosan resistance (2020), ACS Omega, 5, 23175-23183 .
[Khan 2018] Khan, R.; Zeb, A.; Roy, N.; Thapa Magar, R.; Kim, H.J.; Lee, K.W.; Lee, S.W. Biochemical and structural basis of triclosan resistance in a novel enoyl-acyl carrier protein reductase (2018), Antimicrob. Agents Chemother., 62, e00648-18 .